Central metabolic pathway proteome at different growth conditions
The metabolic potential of Escherichia coli BL21 in defined and rich medium. Zhaopeng Li, et al. Microb Cell Fact. 2014;13:45-45. PMC4021462, Figure 4

Central metabolic pathway proteome at different growth conditions. Comparative abundances of (lumped) central metabolic pathway enzymes of E. coli BL21 grown in defined medium at exponential phase (A1 and B1) and in rich medium at exponential (A2 and B2) and stationary phases (A3 and B3). The thickness of the arrows and dotted borders represents the relative (lumped) abundances of enzymes belonging to the pathways at these growth conditions. A detailed direct comparison of pathway regulation at the proteomic level at different growth conditions (C1, defined versus rich media at exponential phase and C2, stationary versus exponential phase in rich medium) is given in a pathway map using different color coded arrows for the representation of the comparative Log2 ratios of the single enzyme abundances [code given in C1, C1: Log2(defined/rich), C2: Log2(stationary/exponential)]. An average of single enzyme abundances from cells grown in LB and TB media was calculated to represent the single enzyme abundance in cells grown in rich medium. The entire comparative proteomic (pathway) data are visualized in Additional file : Figures S7-S9 and the corresponding values are given in the Additional file : Table S1. The list of abbreviations is found at the end of the Additional file : Figure S9.

Possible Homo sapiens genes, matched automatically to the figure's text: PTPN5, ADCY4, ACACB, TH, GPR3, C1S, ADCY10, ARAF, PHGDH, METTL2B, AEN, ACACA, C1R, BHLHE22, GNAZ, MAL, GIP, C1QC, LDHA, GNAT3, AMPD1, ADCY2, ADCY3, COL2A1, AGRP, CACNA1E, GNAT2, ADCY8, C1QA, C1QB, GPR162, ADCY1, SMIM10L2A, SH2B3, PTCRA, ADCY9, FANCB, CDIPT, PABPC1, C2, GNAT1, ADCY7, GNAO1, PAEP, DLD, ADCY6, GNAI3, GAD1, ADCY5, GNAI2, GNAI1
